HSFY2 (Homo sapiens): relations recorded in Comparative Toxicogenomics Database

HSFY2 is affected by aflatoxin B1 [PMID 27153756]; paracetamol [PMID 26690555].